Folic Acid (part 10 of 43)
Mus musculus, Comparative Toxicogenomics Database, MeSH D005492

- [Methionine deficiency co-treated with Choline deficiency co-treated with Folic Acid deficiency] results in decreased methylation of CRBN gene (PMID 20938992)
- [Methionine deficiency co-treated with Choline deficiency co-treated with Folic Acid deficiency] results in increased expression of CREB1 mRNA (PMID 20938992)
- [1,2-Dimethylhydrazine co-treated with Folic Acid] results in decreased expression of CREB3 mRNA (PMID 22206623)
- [1,2-Dimethylhydrazine co-treated with Folic Acid] results in increased expression of CREB3L1 mRNA (PMID 22206623)
- [Methionine deficiency co-treated with Choline deficiency co-treated with Folic Acid deficiency] results in increased expression of CREB5 mRNA (PMID 20938992)
- [Methionine deficiency co-treated with Choline deficiency co-treated with Folic Acid deficiency] results in decreased methylation of CREBBP gene (PMID 20938992)
- [1,2-Dimethylhydrazine co-treated with Folic Acid] results in decreased expression of CREBZF mRNA (PMID 22206623)
- [1,2-Dimethylhydrazine co-treated with Folic Acid] results in decreased expression of CREG1 mRNA (PMID 22206623)
- [Methionine deficiency co-treated with Choline deficiency co-treated with Folic Acid deficiency] results in increased expression of CREG2 mRNA (PMID 20938992)
- [1,2-Dimethylhydrazine co-treated with Folic Acid] results in decreased expression of CRELD2 mRNA (PMID 22206623)
- [Methionine deficiency co-treated with Choline deficiency co-treated with Folic Acid deficiency] results in increased expression of CRIP1 mRNA (PMID 20938992)
- [1,2-Dimethylhydrazine co-treated with Folic Acid] results in decreased expression of CRIPT mRNA (PMID 22206623)
- [Methionine deficiency co-treated with Choline deficiency co-treated with Folic Acid deficiency] results in decreased expression of CRKL mRNA (PMID 20938992)
- [Methionine deficiency co-treated with Choline deficiency co-treated with Folic Acid deficiency] results in increased methylation of CRLF1 gene (PMID 20938992)
- [1,2-Dimethylhydrazine co-treated with Folic Acid] results in increased expression of CRLF3 mRNA (PMID 22206623)
- [1,2-Dimethylhydrazine co-treated with Folic Acid] results in decreased expression of CRLS1 mRNA (PMID 22206623)
- Folic Acid inhibits the reaction [1,2-Dimethylhydrazine results in decreased expression of CRMP1 mRNA] (PMID 22206623)
- Folic Acid inhibits the reaction [1,2-Dimethylhydrazine results in decreased expression of CRTAC1 mRNA] (PMID 22206623)
- [1,2-Dimethylhydrazine co-treated with Folic Acid] results in decreased expression of CRTAP mRNA (PMID 22206623)
- [1,2-Dimethylhydrazine co-treated with Folic Acid] results in decreased expression of CRTC2 mRNA (PMID 22206623)
- [1,2-Dimethylhydrazine co-treated with Folic Acid] results in increased expression of CRY2 mRNA (PMID 22206623)
- [Methionine deficiency co-treated with Choline deficiency co-treated with Folic Acid deficiency] results in decreased methylation of CRY2 gene (PMID 20938992)
- [1,2-Dimethylhydrazine co-treated with Folic Acid] results in increased expression of CRYAB mRNA (PMID 22206623)
- [Methionine deficiency co-treated with Choline deficiency co-treated with Folic Acid deficiency] results in decreased expression of CRYBB3 mRNA (PMID 20938992)
- [1,2-Dimethylhydrazine co-treated with Folic Acid] results in decreased expression of CRYBG1 mRNA (PMID 22206623)
- [1,2-Dimethylhydrazine co-treated with Folic Acid] results in decreased expression of CRYL1 mRNA (PMID 22206623)
- [1,2-Dimethylhydrazine co-treated with Folic Acid] results in decreased expression of CRYM mRNA (PMID 22206623)
- [Methionine deficiency co-treated with Choline deficiency co-treated with Folic Acid deficiency] results in increased expression of CRYM mRNA (PMID 20938992)
- [1,2-Dimethylhydrazine co-treated with Folic Acid] results in decreased expression of CRYZ mRNA (PMID 22206623)
- [1,2-Dimethylhydrazine co-treated with Folic Acid] results in decreased expression of CRYZL1 mRNA (PMID 22206623)
- [Methionine deficiency co-treated with Choline deficiency co-treated with Folic Acid deficiency] results in increased methylation of CRYZL1 gene (PMID 20938992)
- [1,2-Dimethylhydrazine co-treated with Folic Acid] results in decreased expression of CSAD mRNA (PMID 22206623)
- [Methionine deficiency co-treated with Choline deficiency co-treated with Folic Acid deficiency] results in increased expression of CSDC2 mRNA (PMID 20938992)
- [1,2-Dimethylhydrazine co-treated with Folic Acid] results in decreased expression of CSDE1 mRNA (PMID 22206623)
- [Methionine deficiency co-treated with Choline deficiency co-treated with Folic Acid deficiency] results in decreased methylation of CSDE1 gene (PMID 20938992)
- [1,2-Dimethylhydrazine co-treated with Folic Acid] results in decreased expression of CSE1L mRNA (PMID 22206623)
- [Methionine deficiency co-treated with Choline deficiency co-treated with Folic Acid deficiency] results in decreased methylation of CSE1L gene (PMID 20938992)
- Folic Acid inhibits the reaction [1,2-Dimethylhydrazine results in increased expression of CSF1 mRNA] (PMID 22206623)
- [1,2-Dimethylhydrazine co-treated with Folic Acid] results in decreased expression of CSF2RA mRNA (PMID 22206623)
- [Methionine deficiency co-treated with Choline deficiency co-treated with Folic Acid deficiency] results in increased expression of CSF2RA mRNA (PMID 20938992)
- [1,2-Dimethylhydrazine co-treated with Folic Acid] results in increased expression of CSF2RB mRNA (PMID 22206623)
- [Methionine deficiency co-treated with Choline deficiency co-treated with Folic Acid deficiency] results in increased expression of CSF2RB2 mRNA (PMID 20938992)
- [1,2-Dimethylhydrazine co-treated with Folic Acid] results in decreased expression of CSGALNACT2 mRNA (PMID 22206623)
- Folic Acid inhibits the reaction [1,2-Dimethylhydrazine results in decreased expression of CSN3 mRNA] (PMID 22206623)
- [Methionine deficiency co-treated with Choline deficiency co-treated with Folic Acid deficiency] results in increased expression of CSN3 mRNA (PMID 20938992)
- [1,2-Dimethylhydrazine co-treated with Folic Acid] results in decreased expression of CSNK1A1 mRNA (PMID 22206623)
- [Methionine deficiency co-treated with Choline deficiency co-treated with Folic Acid deficiency] results in decreased methylation of CSNK1A1 gene (PMID 20938992)
- [Methionine deficiency co-treated with Choline deficiency co-treated with Folic Acid deficiency] results in decreased methylation of CSNK1D gene (PMID 20938992)
- [1,2-Dimethylhydrazine co-treated with Folic Acid] results in increased expression of CSNK1E mRNA (PMID 22206623)
- Folic Acid inhibits the reaction [1,2-Dimethylhydrazine results in increased expression of CSNK1G2 mRNA] (PMID 22206623)
- [1,2-Dimethylhydrazine co-treated with Folic Acid] results in decreased expression of CSNK1G3 mRNA (PMID 22206623)
- [1,2-Dimethylhydrazine co-treated with Folic Acid] results in decreased expression of CSNK2A1 mRNA (PMID 22206623)
- [1,2-Dimethylhydrazine co-treated with Folic Acid] results in decreased expression of CSNK2A2 mRNA (PMID 22206623)
- [1,2-Dimethylhydrazine co-treated with Folic Acid] results in decreased expression of CSNK2B mRNA (PMID 22206623)
- [Methionine deficiency co-treated with Choline deficiency co-treated with Folic Acid deficiency] results in decreased methylation of CSNK2B gene (PMID 20938992)
- Folic Acid inhibits the reaction [1,2-Dimethylhydrazine results in decreased expression of CSPP1 mRNA] (PMID 22206623)
- [Methionine deficiency co-treated with Choline deficiency co-treated with Folic Acid deficiency] results in increased methylation of CSRNP2 gene (PMID 20938992)
- [1,2-Dimethylhydrazine co-treated with Folic Acid] results in increased expression of CSRP1 mRNA (PMID 22206623)
- [Methionine deficiency co-treated with Choline deficiency co-treated with Folic Acid deficiency] results in increased expression of CSRP1 mRNA (PMID 20938992)
- [1,2-Dimethylhydrazine co-treated with Folic Acid] results in decreased expression of CSRP2 mRNA (PMID 22206623)
- [1,2-Dimethylhydrazine co-treated with Folic Acid] results in decreased expression of CST3 mRNA (PMID 22206623)
- 6,7-dimethyl-2-(2E)-3-(1-methyl-2-phenyl-1H-pyrrolo(2,3-b)pyridin-3-yl-prop-2-enoyl)-1,2,3,4-tetrahydroisoquinoline hydrochloride inhibits the reaction [Folic Acid results in increased expression of CST3 protein] (PMID 31447676)
- 6,7-dimethyl-2-(2E)-3-(1-methyl-2-phenyl-1H-pyrrolo(2,3-b)pyridin-3-yl-prop-2-enoyl)-1,2,3,4-tetrahydroisoquinoline hydrochloride promotes the reaction [pyrazolanthrone inhibits the reaction [Folic Acid results in increased expression of CST3 protein]] (PMID 31447676)
- pyrazolanthrone inhibits the reaction [Folic Acid results in increased expression of CST3 protein] (PMID 31447676)
- pyrazolanthrone promotes the reaction [6,7-dimethyl-2-(2E)-3-(1-methyl-2-phenyl-1H-pyrrolo(2,3-b)pyridin-3-yl-prop-2-enoyl)-1,2,3,4-tetrahydroisoquinoline hydrochloride inhibits the reaction [Folic Acid results in increased expression of CST3 protein]] (PMID 31447676)
- [Methionine deficiency co-treated with Choline deficiency co-treated with Folic Acid deficiency] results in increased expression of CST8 mRNA (PMID 20938992)
- [Methionine deficiency co-treated with Choline deficiency co-treated with Folic Acid deficiency] results in increased expression of CSTAD mRNA (PMID 20938992)
- [Methionine deficiency co-treated with Choline deficiency co-treated with Folic Acid deficiency] results in increased expression of CSTB mRNA (PMID 20938992)
- [1,2-Dimethylhydrazine co-treated with Folic Acid] results in decreased expression of CSTF1 mRNA (PMID 22206623)
- [1,2-Dimethylhydrazine co-treated with Folic Acid] results in decreased expression of CSTF2T mRNA (PMID 22206623)
- [1,2-Dimethylhydrazine co-treated with Folic Acid] results in decreased expression of CSTF3 mRNA (PMID 22206623)
- [Methionine deficiency co-treated with Choline deficiency co-treated with Folic Acid deficiency] results in decreased methylation of CSTF3 gene (PMID 20938992)
- Folic Acid inhibits the reaction [1,2-Dimethylhydrazine results in increased expression of CTBP2 mRNA] (PMID 22206623)
- [Methionine deficiency co-treated with Choline deficiency co-treated with Folic Acid deficiency] results in increased expression of CTBP2 mRNA (PMID 20938992)
- [Methionine deficiency co-treated with Choline deficiency co-treated with Folic Acid deficiency] results in decreased methylation of CTBS gene (PMID 20938992)
- [1,2-Dimethylhydrazine co-treated with Folic Acid] results in decreased expression of CTCF mRNA (PMID 22206623)
- [1,2-Dimethylhydrazine co-treated with Folic Acid] results in decreased expression of CTDNEP1 mRNA (PMID 22206623)
- [1,2-Dimethylhydrazine co-treated with Folic Acid] results in decreased expression of CTDSP1 mRNA (PMID 22206623)
- [1,2-Dimethylhydrazine co-treated with Folic Acid] results in decreased expression of CTDSPL mRNA (PMID 22206623)
- [1,2-Dimethylhydrazine co-treated with Folic Acid] results in decreased expression of CTH mRNA (PMID 22206623)
- [Choline deficiency co-treated with Folic Acid deficiency co-treated with Methionine deficiency] results in decreased expression of CTH mRNA (PMID 29127188)
- [1,2-Dimethylhydrazine co-treated with Folic Acid] results in increased expression of CTIF mRNA (PMID 22206623)
- [1,2-Dimethylhydrazine co-treated with Folic Acid] results in increased expression of CTLA2A mRNA (PMID 22206623)
- [1,2-Dimethylhydrazine co-treated with Folic Acid] results in decreased expression of CTNNA1 mRNA (PMID 22206623)
- [Methionine deficiency co-treated with Choline deficiency co-treated with Folic Acid deficiency] results in increased expression of CTNNA2 mRNA (PMID 20938992)
- [1,2-Dimethylhydrazine co-treated with Folic Acid] results in decreased expression of CTNNB1 mRNA (PMID 22206623)
- [Folic Acid co-treated with sodium arsenite] results in increased methylation of CTNNB1 mRNA (PMID 22959928)
- [1,2-Dimethylhydrazine co-treated with Folic Acid] results in decreased expression of CTNNBIP1 mRNA (PMID 22206623)
- [1,2-Dimethylhydrazine co-treated with Folic Acid] results in increased expression of CTNNBL1 mRNA (PMID 22206623)
- [1,2-Dimethylhydrazine co-treated with Folic Acid] results in increased expression of CTNND1 mRNA (PMID 22206623)
- Folic Acid inhibits the reaction [1,2-Dimethylhydrazine results in increased expression of CTPS1 mRNA] (PMID 22206623)
- [Methionine deficiency co-treated with Choline deficiency co-treated with Folic Acid deficiency] results in increased expression of CTPS1 mRNA (PMID 20938992)
- [1,2-Dimethylhydrazine co-treated with Folic Acid] results in decreased expression of CTPS2 mRNA (PMID 22206623)
- [Methionine deficiency co-treated with Choline deficiency co-treated with Folic Acid deficiency] results in increased expression of CTPS2 mRNA (PMID 20938992)
- Folic Acid inhibits the reaction [1,2-Dimethylhydrazine results in increased expression of CTR9 mRNA] (PMID 22206623)
- [1,2-Dimethylhydrazine co-treated with Folic Acid] results in increased expression of CTRB1 mRNA (PMID 22206623)
- [1,2-Dimethylhydrazine co-treated with Folic Acid] results in decreased expression of CTSA mRNA (PMID 22206623)
- Folic Acid inhibits the reaction [1,2-Dimethylhydrazine results in decreased expression of CTSB mRNA] (PMID 22206623)
- [1,2-Dimethylhydrazine co-treated with Folic Acid] results in decreased expression of CTSC mRNA (PMID 22206623)
- [Methionine deficiency co-treated with Choline deficiency co-treated with Folic Acid deficiency] results in decreased methylation of CTSC gene (PMID 20938992)
- Folic Acid inhibits the reaction [1,2-Dimethylhydrazine results in increased expression of CTSD mRNA] (PMID 22206623)
- [Methionine deficiency co-treated with Choline deficiency co-treated with Folic Acid deficiency] results in increased expression of CTSD mRNA (PMID 20938992)
- [1,2-Dimethylhydrazine co-treated with Folic Acid] results in decreased expression of CTSF mRNA (PMID 22206623)
- [Methionine deficiency co-treated with Choline deficiency co-treated with Folic Acid deficiency] results in increased expression of CTSK mRNA (PMID 20938992)
- [1,2-Dimethylhydrazine co-treated with Folic Acid] results in decreased expression of CTSL mRNA (PMID 22206623)
- [1,2-Dimethylhydrazine co-treated with Folic Acid] results in decreased expression of CTSS mRNA (PMID 22206623)
- [Methionine deficiency co-treated with Choline deficiency co-treated with Folic Acid deficiency] results in increased expression of CTSS mRNA (PMID 20938992)
- [1,2-Dimethylhydrazine co-treated with Folic Acid] results in increased expression of CTTN mRNA (PMID 22206623)
- [Methionine deficiency co-treated with Choline deficiency co-treated with Folic Acid deficiency] results in increased expression of CTTNBP2 mRNA (PMID 20938992)
- [1,2-Dimethylhydrazine co-treated with Folic Acid] results in decreased expression of CTTNBP2NL mRNA (PMID 22206623)
- Folic Acid inhibits the reaction [1,2-Dimethylhydrazine results in increased expression of CTU2 mRNA] (PMID 22206623)
- Folic Acid inhibits the reaction [1,2-Dimethylhydrazine results in increased expression of CTXN1 mRNA] (PMID 22206623)
- [1,2-Dimethylhydrazine co-treated with Folic Acid] results in decreased expression of CUEDC1 mRNA (PMID 22206623)
- [1,2-Dimethylhydrazine co-treated with Folic Acid] results in increased expression of CUEDC2 mRNA (PMID 22206623)
- [1,2-Dimethylhydrazine co-treated with Folic Acid] results in decreased expression of CUL1 mRNA (PMID 22206623)
- [Methionine deficiency co-treated with Choline deficiency co-treated with Folic Acid deficiency] results in increased methylation of CUL1 gene (PMID 20938992)
- Folic Acid inhibits the reaction [1,2-Dimethylhydrazine results in decreased expression of CUL2 mRNA] (PMID 22206623)
- [1,2-Dimethylhydrazine co-treated with Folic Acid] results in decreased expression of CUL3 mRNA (PMID 22206623)
- Folic Acid inhibits the reaction [1,2-Dimethylhydrazine results in increased expression of CUL4A mRNA] (PMID 22206623)
- [Methionine deficiency co-treated with Choline deficiency co-treated with Folic Acid deficiency] results in decreased expression of CUL4A mRNA (PMID 20938992)
- [1,2-Dimethylhydrazine co-treated with Folic Acid] results in decreased expression of CUL4B mRNA (PMID 22206623)
- [Methionine deficiency co-treated with Choline deficiency co-treated with Folic Acid deficiency] results in decreased methylation of CUL4B gene (PMID 20938992)
- [1,2-Dimethylhydrazine co-treated with Folic Acid] results in increased expression of CUL7 mRNA (PMID 22206623)
- [1,2-Dimethylhydrazine co-treated with Folic Acid] results in decreased expression of CUTAL mRNA (PMID 22206623)
- [Methionine deficiency co-treated with Choline deficiency co-treated with Folic Acid deficiency] results in decreased methylation of CUX1 gene (PMID 20938992)
- [1,2-Dimethylhydrazine co-treated with Folic Acid] results in decreased expression of CWC15 mRNA (PMID 22206623)
- Folic Acid inhibits the reaction [1,2-Dimethylhydrazine results in increased expression of CWC22 mRNA] (PMID 22206623)
- [1,2-Dimethylhydrazine co-treated with Folic Acid] results in decreased expression of CX3CL1 mRNA (PMID 22206623)
- [Choline deficiency co-treated with Folic Acid deficiency] results in increased expression of CX3CR1 mRNA (PMID 23439872)
- [Methionine deficiency co-treated with Choline deficiency co-treated with Folic Acid deficiency] results in increased expression of CX3CR1 mRNA (PMID 20938992)
- Folic Acid inhibits the reaction [1,2-Dimethylhydrazine results in decreased expression of CXADR mRNA] (PMID 22206623)
- [Methionine deficiency co-treated with Choline deficiency co-treated with Folic Acid deficiency] results in increased methylation of CXADR gene (PMID 20938992)
- [Methionine deficiency co-treated with Choline deficiency co-treated with Folic Acid deficiency] results in increased expression of CXCL1 mRNA (PMID 20938992)
- [1,2-Dimethylhydrazine co-treated with Folic Acid] results in increased expression of CXCL12 mRNA (PMID 22206623)
- [Methionine deficiency co-treated with Choline deficiency co-treated with Folic Acid deficiency] results in increased expression of CXCL14 mRNA (PMID 20938992)
- [1,2-Dimethylhydrazine co-treated with Folic Acid] results in increased expression of CXCL16 mRNA (PMID 22206623)
- [Methionine deficiency co-treated with Choline deficiency co-treated with Folic Acid deficiency] results in increased expression of CXCL16 mRNA (PMID 20938992)
- [Methionine deficiency co-treated with Choline deficiency co-treated with Folic Acid deficiency] results in increased expression of CXCL5 mRNA (PMID 20938992)
- [Methionine deficiency co-treated with Choline deficiency co-treated with Folic Acid deficiency] results in increased expression of CXCR4 mRNA (PMID 20938992)
- [1,2-Dimethylhydrazine co-treated with Folic Acid] results in decreased expression of CXXC1 mRNA (PMID 22206623)
- Folic Acid inhibits the reaction [1,2-Dimethylhydrazine results in increased expression of CYB561D1 mRNA] (PMID 22206623)
- [1,2-Dimethylhydrazine co-treated with Folic Acid] results in decreased expression of CYB561D2 mRNA (PMID 22206623)
- [1,2-Dimethylhydrazine co-treated with Folic Acid] results in decreased expression of CYB5B mRNA (PMID 22206623)
- Folic Acid inhibits the reaction [1,2-Dimethylhydrazine results in increased expression of CYB5R1 mRNA] (PMID 22206623)
- [Methionine deficiency co-treated with Choline deficiency co-treated with Folic Acid deficiency] results in increased expression of CYB5R1 mRNA (PMID 20938992)
- [1,2-Dimethylhydrazine co-treated with Folic Acid] results in decreased expression of CYB5R3 mRNA (PMID 22206623)
- [Methionine deficiency co-treated with Choline deficiency co-treated with Folic Acid deficiency] results in decreased expression of CYB5R3 mRNA (PMID 20938992)
- [Methionine deficiency co-treated with Choline deficiency co-treated with Folic Acid deficiency] results in increased expression of CYBA mRNA (PMID 20938992)
- CYBB mutant form inhibits the reaction [Folic Acid deficiency results in decreased expression of NPHS2 protein] (PMID 21647593)
- CYBB mutant form inhibits the reaction [[Folic Acid deficiency results in increased abundance of Homocysteine] which results in decreased expression of TJP1 mRNA] (PMID 21647593)
- CYBB mutant form inhibits the reaction [[Folic Acid deficiency results in increased abundance of Homocysteine] which results in increased expression of S100A4 mRNA] (PMID 21647593)
- CYBB mutant form inhibits the reaction [[Folic Acid deficiency results in increased abundance of Homocysteine] which results in increased expression of S100A4 protein] (PMID 21647593)
- CYBB mutant form inhibits the reaction [Folic Acid deficiency results in increased expression of S100A4 protein] (PMID 21647593)
- CYBB protein affects the reaction [Folic Acid deficiency results in increased chemical synthesis of Superoxides] (PMID 20116427)
- CYBB protein affects the susceptibility to Folic Acid deficiency (PMID 20116427)
- CYBB protein mutant form inhibits the reaction [[Folic Acid deficiency results in increased abundance of Homocysteine] which results in decreased expression of NPHS1 mRNA] (PMID 20116427)
- CYBB protein mutant form inhibits the reaction [[Folic Acid deficiency results in increased abundance of Homocysteine] which results in decreased expression of NPHS2 mRNA] (PMID 20116427)
- CYBB protein mutant form inhibits the reaction [[Folic Acid deficiency results in increased abundance of Homocysteine] which results in increased expression of DES mRNA] (PMID 20116427)
- CYBB results in increased susceptibility to Folic Acid (PMID 21647593)
- [1,2-Dimethylhydrazine co-treated with Folic Acid] results in decreased expression of CYBC1 mRNA (PMID 22206623)
- [1,2-Dimethylhydrazine co-treated with Folic Acid] results in decreased expression of CYC1 mRNA (PMID 22206623)
- [Methionine deficiency co-treated with Choline deficiency co-treated with Folic Acid deficiency] results in increased methylation of CYC1 gene (PMID 20938992)
- [1,2-Dimethylhydrazine co-treated with Folic Acid] results in decreased expression of CYCS mRNA (PMID 22206623)
- [Methionine deficiency co-treated with Choline deficiency co-treated with Folic Acid deficiency] results in increased methylation of CYFIP1 gene (PMID 20938992)
- [Methionine deficiency co-treated with Choline deficiency co-treated with Folic Acid deficiency] results in increased expression of CYFIP2 mRNA (PMID 20938992)
- [Methionine deficiency co-treated with Choline deficiency co-treated with Folic Acid deficiency] results in decreased methylation of CYLD gene (PMID 20938992)
- [Choline deficiency co-treated with Folic Acid deficiency co-treated with Methionine deficiency] results in decreased expression of CYP1A2 mRNA (PMID 29127188)
- [Methionine deficiency co-treated with Choline deficiency co-treated with Folic Acid deficiency] results in increased expression of CYP1B1 mRNA (PMID 20938992)
- [Methionine deficiency co-treated with Choline deficiency co-treated with Folic Acid deficiency] results in increased methylation of CYP1B1 gene (PMID 20938992)
- [1,2-Dimethylhydrazine co-treated with Folic Acid] results in decreased expression of CYP20A1 mRNA (PMID 22206623)
- [Methionine co-treated with Choline co-treated with Folic Acid co-treated with Betaine co-treated with Vitamin B 12 co-treated with Zinc co-treated with Phenobarbital] results in increased expression of CYP26A1 mRNA (PMID 33549593)
- [Methionine deficiency co-treated with Choline deficiency co-treated with Folic Acid deficiency] results in increased methylation of CYP26B1 gene (PMID 20938992)
- [Methionine deficiency co-treated with Choline deficiency co-treated with Folic Acid deficiency] results in decreased expression of CYP27A1 mRNA (PMID 22872676)
- [Methionine co-treated with Choline co-treated with Folic Acid co-treated with Betaine co-treated with Vitamin B 12 co-treated with Zinc co-treated with Phenobarbital] results in increased expression of CYP2B10 mRNA (PMID 33549593)
- [Methionine deficiency co-treated with Choline deficiency co-treated with Folic Acid deficiency] results in decreased expression of CYP2B10 mRNA (PMID 22872676)
- [Choline deficiency co-treated with Folic Acid deficiency co-treated with Methionine deficiency] results in increased expression of CYP2B13 mRNA (PMID 29127188)
- Folic Acid inhibits the reaction [1,2-Dimethylhydrazine results in decreased expression of CYP2B13 mRNA] (PMID 22206623)
- [Methionine deficiency co-treated with Choline deficiency co-treated with Folic Acid deficiency] results in increased expression of CYP2B13 mRNA (PMID 20938992)
- [Choline deficiency co-treated with Folic Acid deficiency co-treated with Methionine deficiency] results in increased expression of CYP2B9 mRNA (PMID 29127188)
- [Methionine deficiency co-treated with Choline deficiency co-treated with Folic Acid deficiency] results in increased expression of CYP2B9 mRNA (PMID 20938992)
- [Methionine deficiency co-treated with Choline deficiency co-treated with Folic Acid deficiency] results in decreased expression of CYP2C29 mRNA (PMID 22872676)
- [Methionine deficiency co-treated with Choline deficiency co-treated with Folic Acid deficiency] results in decreased expression of CYP2C38 mRNA (PMID 20938992)
- [Choline deficiency co-treated with Folic Acid deficiency co-treated with Methionine deficiency] results in decreased expression of CYP2C39 mRNA (PMID 29127188)
- [Methionine deficiency co-treated with Choline deficiency co-treated with Folic Acid deficiency] results in decreased expression of CYP2C39 mRNA (PMID 20938992)
- [1,2-Dimethylhydrazine co-treated with Folic Acid] results in decreased expression of CYP2C55 mRNA (PMID 22206623)
- [Methionine co-treated with Choline co-treated with Folic Acid co-treated with Betaine co-treated with Vitamin B 12 co-treated with Zinc co-treated with Phenobarbital] results in increased expression of CYP2C55 mRNA (PMID 33549593)
- [1,2-Dimethylhydrazine co-treated with Folic Acid] results in decreased expression of CYP2C65 mRNA (PMID 22206623)
- [Methionine deficiency co-treated with Choline deficiency co-treated with Folic Acid deficiency] results in increased expression of CYP2C65 mRNA (PMID 20938992)
- [1,2-Dimethylhydrazine co-treated with Folic Acid] results in decreased expression of CYP2C66 mRNA (PMID 22206623)
- [Methionine deficiency co-treated with Choline deficiency co-treated with Folic Acid deficiency] results in increased expression of CYP2C66 mRNA (PMID 20938992)
- Folic Acid inhibits the reaction [1,2-Dimethylhydrazine results in decreased expression of CYP2C70 mRNA] (PMID 22206623)
- [1,2-Dimethylhydrazine co-treated with Folic Acid] results in decreased expression of CYP2D34 mRNA (PMID 22206623)
- [Methionine co-treated with Choline co-treated with Folic Acid co-treated with Betaine co-treated with Vitamin B 12 co-treated with Zinc co-treated with Phenobarbital] results in increased expression of CYP2D9 mRNA (PMID 33549593)
- [Methionine co-treated with Choline co-treated with Folic Acid co-treated with Betaine co-treated with Vitamin B 12 co-treated with Zinc] results in increased expression of CYP2D9 mRNA (PMID 33549593)
- [Betaine co-treated with Choline co-treated with Folic Acid co-treated with Methionine co-treated with Vitamin B 12 co-treated with Zinc Sulfate] inhibits the reaction [Ethanol results in increased expression of CYP2E1 protein] (PMID 20118189)
- icariin inhibits the reaction [Folic Acid results in decreased expression of CYP2E1 protein] (PMID 38272249)
- [Methionine deficiency co-treated with Choline deficiency co-treated with Folic Acid deficiency] results in decreased expression of CYP2E1 mRNA (PMID 22872676)
- [Methionine deficiency co-treated with Choline deficiency co-treated with Folic Acid deficiency] results in increased expression of CYP39A1 mRNA (PMID 20938992)
- Folic Acid inhibits the reaction [1,2-Dimethylhydrazine results in decreased expression of CYP46A1 mRNA] (PMID 22206623)
- [Betaine co-treated with Choline co-treated with Folic Acid co-treated with Methionine co-treated with Vitamin B 12 co-treated with Zinc Sulfate co-treated with Ethanol] results in increased expression of CYP4A10 protein (PMID 20118189)
- [Methionine deficiency co-treated with Choline deficiency co-treated with Folic Acid deficiency] results in decreased expression of CYP4A12A mRNA (PMID 20938992)
- [Methionine deficiency co-treated with Choline deficiency co-treated with Folic Acid deficiency] results in increased expression of CYP4A14 mRNA (PMID 22872676)
- [1,2-Dimethylhydrazine co-treated with Folic Acid] results in decreased expression of CYP4F13 mRNA (PMID 22206623)
- [Choline deficiency co-treated with Folic Acid deficiency co-treated with Methionine deficiency] results in decreased expression of CYP4F14 mRNA (PMID 29127188)
- [Methionine deficiency co-treated with Choline deficiency co-treated with Folic Acid deficiency] results in increased expression of CYP4F16 mRNA (PMID 20938992)
- [1,2-Dimethylhydrazine co-treated with Folic Acid] results in increased expression of CYP4F18 mRNA (PMID 22206623)
- [Choline deficiency co-treated with Folic Acid deficiency co-treated with Methionine deficiency] results in decreased expression of CYP7B1 mRNA (PMID 29127188)
- [Methionine deficiency co-treated with Choline deficiency co-treated with Folic Acid deficiency] results in decreased expression of CYP7B1 mRNA (PMID 22872676)
- [1,2-Dimethylhydrazine co-treated with Folic Acid] results in decreased expression of CYREN mRNA (PMID 22206623)
- [Methionine deficiency co-treated with Choline deficiency co-treated with Folic Acid deficiency] results in increased expression of CYRIA mRNA (PMID 20938992)
- [Methionine deficiency co-treated with Choline deficiency co-treated with Folic Acid deficiency] results in increased expression of CYSLTR1 mRNA (PMID 20938992)
